A mathematical model

Component constants
  values: R = 8314.47 joule per kilomole kelvin, T = 310 kelvin, F = 96485.3 coulomb per mole
Component membrane
  values: E = -64.9 millivolt, C = 3.2e-05 nanoF
  i_tot = i_CaL + i_CaT + i_Na + i_K + i_f + i_p + i_NaCa + i_bNa + i_bK
  d(E)/dtime = (-i_tot) / C
Component reversal_potentials
  E_Ca = R * T / (2 * F) * ln(Cao / Cai)
  E_Na = R * T / F * ln(Nao / Nai)
  E_K = R * T / F * ln(Ko / Ki)
Component L_type_calcium_current
  values: g_CaL = 0.4 nanoS
  i_CaL = g_CaL * dL * fL * fL2 * (E - E_Ca + 75)
Component L_type_calcium_current_d_gate
  values: dL = 0.0001, tau_dL = 0.002 second
  dL_infinity = 1 / (1 + exp((E + 6.6) / (-6.6)))
  d(dL)/dtime = (dL_infinity - dL) / tau_dL
Component L_type_calcium_current_f_gate
  values: fL = 0.1505
  fL_infinity = 1 / (1 + exp((E + 25) / 6))
  tau_fL = 0.031 + 1 / (1 + exp((E + 37.6) / 8.1))
  d(fL)/dtime = (fL_infinity - fL) / tau_fL
Component L_type_calcium_current_f2_gate
  values: fL2 = 0.219, alpha_fL2 = 3 per second, beta_fL2 = 40000 per millimolar second
  d(fL2)/dtime = alpha_fL2 * (1 - fL2) - beta_fL2 * Cai * fL2
Component T_type_calcium_current
  values: g_CaT = 0.085 nanoS
  i_CaT = g_CaT * dT * fT * (E - E_Ca + 75)
Component T_type_calcium_current_d_gate
  values: dT = 0.001
  dT_infinity = 1 / (1 + exp((E + 23) / (-6.1)))
  tau_dT = 0.0006 + 0.0054 / (1 + exp(0.03 * (E + 100)))
  d(dT)/dtime = (dT_infinity - dT) / tau_dT
Component T_type_calcium_current_f_gate
  values: fT = 0.1328
  fT_infinity = 1 / (1 + exp((E + 75) / 6.6))
  tau_fT = 0.001 + 0.04 / (1 + exp(0.08 * (E + 65)))
  d(fT)/dtime = (fT_infinity - fT) / tau_fT
Component fast_sodium_current
  values: g_Na = 0.25 nanoS
  i_Na = g_Na * m^3 * h * (E - E_Na)
Component fast_sodium_current_m_gate
  values: m = 0.0139
  alpha_m = 200 * (E + 34.3) / (1 - exp((-0.09) * (E + 34.3)))
  beta_m = 8000 * exp((-0.15) * (E + 56.2))
  d(m)/dtime = alpha_m * (1 - m) - beta_m * m
Component fast_sodium_current_h_gate
  values: h = 0.0087
  alpha_h = 32.4 * exp((-0.14) * (E + 93.4))
  beta_h = 709 / (1 + 4.2 * exp((-0.06) * (E + 45.4)))
  d(h)/dtime = alpha_h * (1 - h) - beta_h * h
Component delayed_rectifying_potassium_current
  values: Kk = 0.00026 picoA per millimolar, P_KNa = 0.035
  i_KK = x * Kk * (Ko / 1)^0.59 * (Ki - Ko * exp((-E) * F / (R * T)))
  i_KNa = x * Kk * P_KNa * (Ko / 1)^0.59 * (Nai - Nao * exp((-E) * F / (R * T)))
  i_K = i_KK + i_KNa
Component delayed_rectifying_potassium_current_x_gate
  values: x = 0.5682
  x_infinity = 1 / (1 + exp((E + 25.1) / (-7.4)))
  tau_x = 1 / (17 * exp(0.0398 * E) + 0.211 * exp((-0.051) * E))
  d(x)/dtime = (x_infinity - x) / tau_x
Component hyperpolarising_activated_current
  values: Kmf = 10.3 millimolar, g_fNa = 0.0081 nanoS, g_fK = 0.0135 nanoS
  i_fNa = y * Ko^1.83 / (Ko^1.83 + Kmf^1.83) * g_fNa * (E - E_Na)
  i_fK = y * Ko^1.83 / (Ko^1.83 + Kmf^1.83) * g_fK * (E - E_K)
  i_f = i_fK + i_fNa
Component hyperpolarising_activated_current_y_gate
  values: y = 0.0287
  alpha_y = 0.36 * (E + 137.8) / (exp(0.066 * (E + 137.8)) - 1)
  beta_y = 0.1 * (E + 76.3) / (1 - exp((-0.21) * (E + 76.3)))
  d(y)/dtime = alpha_y * (1 - y) - beta_y * y
Component sodium_potassium_pump
  values: KmNa = 40 millimolar, KmK = 1 millimolar, i_pmax = 0.226 picoA
  i_p = i_pmax * Nai / (Nai + KmNa) * Ko / (Ko + KmK) * (1 - ((E - 40) / 211)^2)
Component sodium_calcium_exchange_current
  values: kNaCa = 4 picoA, Qci = 0.1369, Qn = 0.4315, Qco = 0, K3ni = 26.44 millimolar, Kci = 0.0207 millimolar, K1ni = 395.3 millimolar, K2ni = 2.289 millimolar, Kcni = 26.44 millimolar, K3no = 4.663 millimolar, K1no = 1628 millimolar, K2no = 561.4 millimolar, Kco = 3.663 millimolar
  do = 1 + Cao / Kco + Cao / Kco * exp(Qco * E * F / (R * T)) + Nao / K1no + Nao^2 / (K1no * K2no) + Nao^3 / (K1no * K2no * K3no)
  k32 = exp(Qn * E * F / (2 * R * T))
  k23 = (Nao^2 / (K1no * K2no) + Nao^3 / (K1no * K2no * K3no)) * exp((-Qn) * E * F / (2 * R * T)) / do
  k21 = Cao / Kco * exp((-Qco) * E * F / (R * T)) / do
  k34 = Nao / (K3no + Nao)
  di = 1 + Cai / Kci + Cai / Kci * exp((-Qci) * E * F / (R * T)) + Cai * Nai / (Kci * Kcni) + Nai / K1ni + Nai^2 / (K1ni * K2ni) + Nai^3 / (K1ni * K2ni * K3ni)
  k41 = exp((-Qn) * E * F / (2 * R * T))
  k14 = (Nai^2 / (K1ni * K2ni) + Nai^3 / (K1ni * K2ni * K3ni)) * exp(Qn * E * F / (2 * R * T)) / di
  k12 = Cai / Kci * exp((-Qci) * E * F / (R * T)) / di
  k43 = Nai / (K3ni + Nai)
  x1 = k41 * k34 * (k23 + k21) + k21 * k32 * (k43 + k41)
  x2 = k32 * k43 * (k14 + k12) + k41 * k12 * (k34 + k32)
  x3 = k14 * k43 * (k23 + k21) + k12 * k23 * (k43 + k41)
  x4 = k23 * k34 * (k14 + k12) + k14 * k21 * (k34 + k32)
  i_NaCa = kNaCa * (x2 * k21 - x1 * k12) / (x1 + x2 + x3 + x4)
Component background_sodium_current
  values: g_Nab = 0.00024 nanoS
  i_bNa = g_Nab * (E - E_Na)
Component background_potassium_current
  values: KbK = 7e-05 picoA per millimolar
  i_bK = KbK * (Ko / 1)^0.41 * (Ki - Ko * exp((-E) * F / (R * T)))
Component sarcoplasmic_reticulum_kinetics
  values: i_up_max = 0.0212 picoA, KmCaup = 0.0005 millimolar, KmCarel = 0.001 millimolar, tau_rel = 0.005 second, tau_tr = 0.4 second
  V_rel = 0.006 * V_i
  V_up = 0.014 * V_i
  i_up = i_up_max * Cai^2 / (Cai^2 + KmCaup^2)
  i_tr = 2 * 1 * V_rel * F / (1 * tau_tr) * Caup
  i_rel = 2 * 1 * V_rel * F / (1 * tau_rel) * Carel * Cai^2 / (Cai^2 + KmCarel^2)
Component ion_concentrations
  values: Cai = 3.4e-05 millimolar, Cao = 2.0004 millimolar, Caup = 0.5832 millimolar, Carel = 0.1101 millimolar, Nai = 7.4994 millimolar, Nao = 139.993 millimolar, Ki = 140.007 millimolar, Ko = 5.4243 millimolar, V_i = 2.5e-06 microlitre, tau_b = 0.1 second, Nab = 140 millimolar, Cab = 2 millimolar, Kb = 5.4 millimolar
  V_e = 0.2 * V_i
  d(Nai)/dtime = (-1) * (i_bNa + i_fNa + i_Na + 3 * i_p + 3 * i_NaCa + i_KNa) / (F * 1 * V_i)
  d(Nao)/dtime = 1 * (i_bNa + i_fNa + i_Na + 3 * i_p + 3 * i_NaCa + i_KNa) / (F * 1 * V_e) + (Nab - Nao) / tau_b
  d(Ki)/dtime = (-1) * (i_KK + i_fK - 2 * i_p + i_bK) / (F * 1 * V_i)
  d(Ko)/dtime = 1 * (i_KK + i_fK - 2 * i_p + i_bK) / (F * 1 * V_e) + (Kb - Ko) / tau_b
  d(Cai)/dtime = (-1) * (i_CaL + i_CaT - 2 * i_NaCa + i_up + -i_rel) / (2 * F * 1 * V_i)
  d(Cao)/dtime = 1 * (i_CaL + i_CaT - 2 * i_NaCa) / (2 * F * 1 * V_e) + (Cab - Cao) / tau_b
  d(Caup)/dtime = 1 * (i_up - i_tr) / (2 * 1 * V_up * F)
  d(Carel)/dtime = 1 * (i_tr - i_rel) / (2 * 1 * V_rel * F)

This is A Single Cell Mathematical Model of the Ion Currents Underlying Sinoatrial Node Pacemaker Activity (CellML model, repository ModelEngineering/ExplorerSB).

Publication: PMID 8869126

This CellML model runs in COR and OpenCell to recreate the published results. The units have been checked and they are consistent.
ABSTRACT: The ionic currents underlying autorhythmicity of the mammalian sinoatrial node and their wider contribution to each phase of the action potential have been investigated in this study using a new single cell mathematical model. The new model provides a review and update of existing formulations of sinoatrial node membrane currents, derived from a wide range of electrophysiological data available in the literature. Simulations of spontaneous activity suggest that the dominant mechanism underlying pacemaker depolarisation is the inward background Na+ current, ib,Na. In contrast to previous models, the decay of the delayed rectifying K+ current, iK, was insignificant during this phase. Despite the presence of a pseudo-outward background current throughout the pacemaker range of potentials (Na-K pump+leak currents), the hyperpolarisation-activated current i(f) was not essential to pacemaker activity. A closer inspection of the current-voltage characteristics of the model revealed that the "instantaneous" time-independent current was inward for holding potentials in the pacemaker range, which rapidly became outward within 2 ms due to the inactivation of the L-type Ca2+ current, iCa,L. This suggests that reports in the literature in which the net background current is outward throughout the pacemaker range of potentials may be exaggerated. The magnitudes of the action potential overshoot and the maximum diastolic potential were determined largely by the reversal potentials of iCa,L and iK respectively. The action potential was sustained by the incomplete deactivation of iCa,L and the Na-Ca exchanger, iNaCa. Despite the incorporation of "square-root" activation by [K]o of all K+ currents, the model was unable to correctly simulate the response to elevated [K]o.
The original paper reference is cited below:
Ion Currents Underlying Sinoatrial Node Pacemaker Activity: A New Single Cell Mathematical Model, Socrates Dokos, Branko Celler, and Nigel Lovell, 1996, Theoretical Journal of Biology , 181, 245-272. PubMed ID: 8869126